MNXR150913: dihydromonacolin L acid,[reduced NADPH---hemoprotein reductase]:oxygen oxidoreductase (3-hydroxylating)

Reaction: dihydromonacolin L carboxylate (MNXM145633) + [Reduced NADPH---hemoprotein reductase] (MNXM728239) + O2 (MNXM735438) = 3alpha-hydroxy-3,5-dihydromonacolin L carboxylate (MNXM145700) + [Oxidized NADPH---hemoprotein reductase] (MNXM729103) + H2O (WATER)
Not balanced or not checked.
Compounds:
- dihydromonacolin L carboxylate (MNXM145633; chebi:79031), C19H31O4, charge -1, SMILES C[C@@H]1CC[C@@H]2[C@@H](CC[C@@H](O)C[C@@H](O)CC(=O)[O-])[C@@H](C)C=C[C@H]2C1
- [Reduced NADPH---hemoprotein reductase] (MNXM728239; keggC:C03024)
- O2 (MNXM735438; chebi:15379), O2, charge 0, SMILES O=O
- 3alpha-hydroxy-3,5-dihydromonacolin L carboxylate (MNXM145700; chebi:79036), C19H31O5, charge -1, SMILES C[C@@H]1CC[C@H]2C(=C[C@@H](O)[C@H](C)[C@@H]2CC[C@@H](O)C[C@@H](O)CC(=O)[O-])C1
- [Oxidized NADPH---hemoprotein reductase] (MNXM729103; keggC:C03161)
- H2O (WATER; mnx:WATER), H2O, charge 0, SMILES [H]O[H]
EC numbers: 1.14.14.124 (dihydromonacolin L hydroxylase)

The same reaction in each source database:
- KEGG R10791 (dihydromonacolin L acid,[reduced NADPH---hemoprotein reductase]:oxygen oxidoreductase (3-hydroxylating)): Dihydromonacolin L acid + Oxygen + [Reduced NADPH---hemoprotein reductase] <=> 3alpha-Hydroxy-3,5-dihydromonacolin L acid + [Oxidized NADPH---hemoprotein reductase] + H2O
